Kinetic measurements of one enzymatic reaction
Burkholderia xenovorans: 2,6-dioxo-6-phenylhexa-3-enoate hydrolase (EC 3.7.1.8). Source: Purification and Preliminary Characterization of a Serine Hydrolase Involved in the Microbial Degradation of Polychlorinated Biphenyls (PMID 9722515).
  forward direction; rate law Michaelis-Menten; recombinant; pH 7.5, 24.9 °C; kcat/Km(2-Hydroxy-6-oxo-6-isopropyl-2,4-dienoate) 3.6e+06 ± 2e+05 M^-1 s^-1, concentration(2-Hydroxy-6-oxo-6-isopropyl-2,4-dienoate) 1e-05 M, kcat 4.8 ± 0.1 s^-1, Km(2-Hydroxy-6-oxo-6-isopropyl-2,4-dienoate) 1.3e-06 ± 9e-08 M
Pseudomonas putida: Carboxylic ester hydrolases (EC 3.1.1), todF (P23133). Source: Purification and Preliminary Characterization of a Serine Hydrolase Involved in the Microbial Degradation of Polychlorinated Biphenyls (PMID 9722515).
  forward direction; rate law Michaelis-Menten; recombinant; pH 7.5, 24.9 °C; concentration(2-Hydroxy-6-oxo-6-isopropyl-2,4-dienoate) 1e-05 M, kcat 0.41 ± 0.004 s^-1, kcat/Km(2-Hydroxy-6-oxo-6-isopropyl-2,4-dienoate) 1.9e+04 ± 300 M^-1 s^-1, Km(2-Hydroxy-6-oxo-6-isopropyl-2,4-dienoate) 2.2e-05 ± 6e-08 M

Reaction: H2O + 2-Hydroxy-6-oxo-6-isopropyl-2,4-dienoate <-> 2-Hydroxy-2,4-pentadienoate + Isobutanoate (SABIO-RK)